Automatic matches of the figure's words to Homo sapiens gene names (unchecked): LRP5, APC, CTNNB1, RYK, RHOA

Caption: Canonical and non-canonical Wnt signaling pathways. Canonical Signaling- Wnt-Off: At the plasma membrane, both the Frizzled receptor (FZD) and LRP5/6 receptor stand inoperative, when in lack of Wnt ligand. In the cytoplasm, the destruction complex (consisted of GSK-3β, APC, CK-1 and Axin) bind and phosphorylate β-catenin, followed by its proteasomal degradation. In the nucleus, Wnt target gene expression remains off. Canonical signaling- Wnt-On: When Wnt ligand binds to the Frizzled receptor, an active receptor complex is formed by sequestering LRP5/6 receptor. This brings the inactivation destruction complex and signalosome formation mediated by Dishevelled (DVL). Thus β-catenin, after translocating into the nucleus, binds to T cell factor gene region and forms a transcriptional protein-activator complex in order for Wnt target genes to become expressable. Non-canonical Wnt/PCP pathway: Wnt ligand binds to the Frizzled receptor thus recruiting Dishevelled. They form a complex, with co-receptors such as ROR and RYK included, in order for RhoA/Rock pathway to be activated and actin to become polymerized. This particular pathway can instigate JNK pathway's operation via Frizzled-Dishevelled-ROR/RYK system or VANGL planar cell polarity protein-ROR/RYK system. Non-canonical Wnt/Ca2+pathway: Frizzled receptor sequesters ROR&RYK receptors when Wnt ligand binds and trigger the membrane proteins Dishevelled and Guanine nucleotide-binding proteins to operate and consequently activate Plc enzyme to release Ca2+ from within the cell. High amounts of Ca2+ trigger other pathways to initiate their activity assisted by activating receptor molecules like CaN (calcium-dependent serine–threonine phosphatase), CaM-kinase II (Ca2+/calmodulin-dependent protein kinase II) and PKC (protein kinase C).
Paper: Wnt signaling: Essential roles in osteoblast differentiation, bone metabolism and therapeutic implications for bone and skeletal disorders. Rexhina Vlashi, et al. Genes Dis. 2023 Jul;10(4):1291-1317. PMC10311035, F1
Pathway figure: Wnt signaling: Essential roles in osteoblast differentiation, bone metabolism and therapeutic implications for bone and skeletal disorders
